Organism: Homo sapiens
Source: miRTarBase
Content: experimentally tested microRNA to target interactions; genes are those of the organism named

Repressed targets with strong evidence (2):
- NEDD4L (NEDD4 like E3 ubiquitin protein ligase): Luciferase reporter assay, Western blotting, Immunoprecipitaion (IP), Immunohistochemistry (IHC), qRT-PCR; PMID 33748098
- GREM1 (gremlin 1, DAN family BMP antagonist): Luciferase reporter assay; PMID 32597574

Weak evidence from HITS-CLIP, PMID 23313552 (3):
DENR, TPM1, GET4

Weak evidence from HITS-CLIP, PMID 23824327 (3):
KCNMB4, PLEKHA6, PHETA2

Weak evidence from HITS-CLIP, PMID 27418678 (1):
ADAM12

Weak evidence from PAR-CLIP, HITS-CLIP, PMID 21572407 (1):
MIS18BP1

Weak evidence from PAR-CLIP, PMID 20371350 (5):
ZNF460, MKI67, PPP2R2A, ZNF322P1, CALU

Weak evidence from PAR-CLIP, PMID 21572407 (2):
C8orf33, HSPA4L

Weak evidence from PAR-CLIP, PMID 22012620 (7):
- POU2F1 (POU class 2 homeobox 1)
- MED13 (mediator complex subunit 13)
- PNN (pinin, desmosome associated protein)
- FSIP2 (fibrous sheath interacting protein 2)
- CYGB (cytoglobin)
- GPR180 (G protein-coupled receptor 180)
- CSNK2A1 (casein kinase 2 alpha 1)

Weak evidence from PAR-CLIP, PMID 22100165 (5):
AIRIM, ATP5F1C, SLCO4C1, KDM6A, SYNCRIP

Weak evidence from PAR-CLIP, PMID 22291592 (2):
PPP1R1C SLC23A1

Weak evidence from PAR-CLIP, PMID 23446348 (3):
CDKN1B TMED7 ZNF117

Weak evidence from PAR-CLIP, PMID 23592263 (18):
ANKRD50, DDT, DDX3X, EPHA2, GRAP2, GRIN2A, HAPSTR1, MAT2A, NUCB2, PDPR, PIN1, STC2, TMOD3, TOR1B, TSG101, TWIST1, TXLNA, ZNF426

Weak evidence from PAR-CLIP, PMID 24398324 (1):
- DNAJB9 (DnaJ heat shock protein family (Hsp40) member B9)

Weak evidence from PAR-CLIP, PMID 26701625 (9):
BLTP2, HIC2, KLHL36, NTSR1, PIP4K2C, POTEG, POTEM, UBL5, ZSCAN25

Weak evidence from PAR-CLIP, PMID 27292025 (3):
GAPVD1, IFITM3, MRAS

microRNA: hsa-miR-3679-5p
